# AL4 regulon

Organism: Arabidopsis thaliana
Source: AGRIS AtRegNet

Targets (1):
- AT4G35160, O-methyltransferase family protein: direct, Taylor-Teeples et al. 2014, PMID 25533953

Regulator gene: AT5G26210, alfin-like 4
